gpr183a (ZFIN:ZDB-GENE-070615-28)
GO-CAM causal activity model. Organism: Danio rerio.

Annotated activities:
- gpr183a acts causally upstream of or within endothelial to hematopoietic transition [genetic interaction: PMID 26358189]
- gpr183a acts causally upstream of or within negative regulation of Notch signaling pathway [mutant phenotype: PMID 26358189]
- gpr183a acts causally upstream of or within definitive hemopoiesis [mutant phenotype: PMID 26358189]
- gpr183a has protein binding; input arrb1 [physical interaction: PMID 26358189]